Text mining of the figure suggests these Homo sapiens genes: BAD, CASP9, MT-CO1, APP

Caption: Activation of VEGF receptor 2 (VEGFR2) induces cell proliferation, migration and survival, and vascular permeability, leading to angiogenesis. Signaling through phospholipase C (PLC)-γ activates protein kinase C (PKC) by the generation of diacylglycerol (DAG) and increases the concentration of intracellular calcium (Ca2+) via inositol 1,4,5-triphosphate (IP3). PKC activation, increased Ca2+, and activation of the PI3K-Akt pathway lead to phosphorylation and activation of endothelial nitric oxide synthase (eNOS) and generation of nitric oxide (NO). PKC also activates the Ras/MEK/ERK pathway, which in turn upregulates cytosolic phospholipase A2 (cPLA2). cPLA2 releases arachidonic acid (AA) from phospholipids, which is acted on by cyclooxygenases (COX-1/COX-2) to generate prostaglandin H2 (PGH2), which is then converted to prostacyclin (PGI2) by prostacyclin synthase (PGIS). NO and PGI2 diffuse to adjacent smooth muscle cells, where NO activates soluble guanylate cyclase (sGC), leading to cGMP synthesis. PGI2 binds to prostacyclin receptors (IP), which activate adenylyl cyclase (AC) and increase cAMP synthesis. cGMP and cAMP lead to decreased intracellular Ca2+ concentrations, which induce vasorelaxation.
Paper: Bevacizumab-Induced Hypertension: Clinical Presentation and Molecular Understanding. Megan Li, et al. Pharmacol Ther. ;182:152-160. PMC5785435, F2
Pathway figure: Bevacizumab-Induced Hypertension: Clinical Presentation and Molecular Understanding
